AMP biosynthesis via de novo pathway in Bacillus cytotoxicus (strain DSM 22905 / CIP 110041 / 391-98 / NVH 391-98)

Class: Purine metabolism

Sub-pathway: AMP from IMP
Step 1 of 2: Adenylosuccinate synthetase, gene purA (Bcer98_4007), UniProt A7GVN0, EC 6.3.4.4
  IMP + L-aspartate + GTP = N(6)-(1,2-dicarboxyethyl)-AMP + GDP + phosphate + 2 H(+) [RHEA:15753]
  Cofactors: Mg(2+)
  Location: Cytoplasm
  Function: Plays an important role in the de novo pathway of purine nucleotide biosynthesis. Catalyzes the first committed step in the biosynthesis of AMP from IMP.
  Evidence for the pathway: by sequence model
